Curated chemical-gene interactions, Comparative Toxicogenomics Database (part 6 of 27)
Organism: Mus musculus

- [the compound deficiency co-treated with Choline deficiency co-treated with Folic Acid deficiency] results in decreased methylation of COMTD1 gene (PMID 20938992)
- [the compound deficiency co-treated with Choline deficiency co-treated with Folic Acid deficiency] results in decreased expression of COQ5 mRNA (PMID 20938992)
- [the compound deficiency co-treated with Choline deficiency co-treated with Folic Acid deficiency] results in decreased methylation of COQ9 gene (PMID 20938992)
- [the compound deficiency co-treated with Choline deficiency co-treated with Folic Acid deficiency] results in increased expression of CORO1A mRNA (PMID 20938992)
- [the compound deficiency co-treated with Choline deficiency co-treated with Folic Acid deficiency] results in increased methylation of CORO1A gene (PMID 20938992)
- [the compound deficiency co-treated with Choline deficiency co-treated with Folic Acid deficiency] results in increased methylation of CORO6 gene (PMID 20938992)
- [the compound deficiency co-treated with Choline deficiency co-treated with Folic Acid deficiency] results in increased expression of COTL1 mRNA (PMID 20938992)
- [the compound deficiency co-treated with Choline deficiency co-treated with Folic Acid deficiency] results in increased methylation of COTL1 gene (PMID 20938992)
- [the compound deficiency co-treated with Choline deficiency co-treated with Folic Acid deficiency] results in decreased methylation of COX10 gene (PMID 20938992)
- [the compound deficiency co-treated with Choline deficiency co-treated with Folic Acid deficiency] results in decreased methylation of COX6A1 gene (PMID 20938992)
- [the compound deficiency co-treated with Choline deficiency co-treated with Folic Acid deficiency] results in increased expression of COX6A2 mRNA (PMID 20938992)
- [the compound deficiency co-treated with Choline deficiency co-treated with Folic Acid deficiency] results in increased methylation of COX7A2 gene (PMID 20938992)
- [the compound deficiency co-treated with Choline deficiency co-treated with Folic Acid deficiency] results in decreased methylation of COX8A gene (PMID 20938992)
- [the compound deficiency co-treated with Choline deficiency co-treated with Folic Acid deficiency] results in decreased methylation of CPD gene (PMID 20938992)
- [the compound deficiency co-treated with Choline deficiency co-treated with Folic Acid deficiency] results in decreased methylation of CPEB1 gene (PMID 20938992)
- [the compound deficiency co-treated with Choline deficiency co-treated with Folic Acid deficiency] results in increased methylation of CPEB2 gene (PMID 20938992)
- [the compound deficiency co-treated with Choline deficiency co-treated with Folic Acid deficiency] results in increased methylation of CPLX2 gene (PMID 20938992)
- [the compound deficiency co-treated with Choline deficiency co-treated with Folic Acid deficiency] results in decreased expression of CPNE6 mRNA (PMID 20938992)
- [the compound deficiency co-treated with Choline deficiency co-treated with Folic Acid deficiency] results in increased expression of CPNE7 mRNA (PMID 20938992)
- [the compound deficiency co-treated with Choline deficiency co-treated with Folic Acid deficiency] results in increased expression of CPNE8 mRNA (PMID 20938992)
- [the compound deficiency co-treated with Choline deficiency co-treated with Folic Acid deficiency] results in increased methylation of and results in decreased expression of CPSF1 (PMID 20938992)
- [the compound deficiency co-treated with Choline deficiency co-treated with Folic Acid deficiency] results in increased methylation of CPSF1 gene (PMID 20938992)
- [3,4,5,3',4'-pentachlorobiphenyl co-treated with the compound deficiency co-treated with Choline deficiency] results in decreased expression of CPT1A mRNA (PMID 28973532)
- alisol A 24-acetate inhibits the reaction [[the compound deficiency co-treated with Choline deficiency] results in decreased expression of CPT1A mRNA] (PMID 27773935)
- Chenodeoxycholic Acid inhibits the reaction [[the compound deficiency co-treated with Choline deficiency] results in decreased expression of CPT1A mRNA] (PMID 27773935)
- [the compound deficiency co-treated with Choline deficiency co-treated with 3,4,5,3',4'-pentachlorobiphenyl] results in decreased expression of CPT1A mRNA (PMID 28163111)
- [the compound deficiency co-treated with Choline deficiency co-treated with aroclor 1260] results in decreased expression of CPT1A mRNA (PMID 28163111)
- [the compound deficiency co-treated with Choline deficiency co-treated with aroclor 1260] results in increased expression of CPT1A mRNA (PMID 28163111)
- [the compound deficiency co-treated with Choline deficiency co-treated with RXRA gene mutant form] results in decreased expression of CPT1A mRNA (PMID 18952117)
- [the compound deficiency co-treated with Choline deficiency] results in decreased expression of CPT1A mRNA (PMID 27773935, 28163111)
- [the compound deficiency co-treated with Choline deficiency] results in increased expression of CPT1A mRNA (PMID 23038002)
- pregna-4,17-diene-3,16-dione inhibits the reaction [alisol A 24-acetate inhibits the reaction [[the compound deficiency co-treated with Choline deficiency] results in decreased expression of CPT1A mRNA]] (PMID 27773935)
- Tamoxifen inhibits the reaction [[the compound deficiency co-treated with Choline deficiency] results in increased expression of CPT1A mRNA] (PMID 23038002)
- [the compound deficiency co-treated with Choline deficiency co-treated with Folic Acid deficiency] results in increased expression of CPT1B mRNA (PMID 20938992)
- [the compound deficiency co-treated with Choline deficiency co-treated with Folic Acid deficiency] results in increased expression of CPXM1 mRNA (PMID 20938992)
- [the compound deficiency co-treated with Choline deficiency co-treated with Folic Acid deficiency] results in increased expression of CPZ mRNA (PMID 20938992)
- [the compound deficiency co-treated with Choline deficiency co-treated with Folic Acid deficiency] results in decreased methylation of CRABP1 gene (PMID 20938992)
- [the compound deficiency co-treated with Choline deficiency co-treated with Folic Acid deficiency] results in decreased methylation of CRADD gene (PMID 20938992)
- [the compound deficiency co-treated with Choline deficiency co-treated with Folic Acid deficiency] results in decreased methylation of CRAMP1 gene (PMID 20938992)
- [the compound deficiency co-treated with Choline deficiency co-treated with Folic Acid deficiency] results in increased methylation of CRAT gene (PMID 20938992)
- [the compound deficiency co-treated with Choline deficiency co-treated with Folic Acid deficiency] results in decreased methylation of CRBN gene (PMID 20938992)
- [the compound deficiency co-treated with Choline deficiency co-treated with Folic Acid deficiency] results in increased expression of CREB1 mRNA (PMID 20938992)
- [the compound deficiency co-treated with Choline deficiency co-treated with Folic Acid deficiency] results in increased expression of CREB5 mRNA (PMID 20938992)
- [the compound deficiency co-treated with Choline deficiency co-treated with Folic Acid deficiency] results in decreased methylation of CREBBP gene (PMID 20938992)
- [the compound deficiency co-treated with Choline deficiency co-treated with Folic Acid deficiency] results in increased expression of CREG2 mRNA (PMID 20938992)
- [the compound deficiency co-treated with Choline deficiency co-treated with Folic Acid deficiency] results in increased expression of CRIP1 mRNA (PMID 20938992)
- [the compound deficiency co-treated with Choline deficiency co-treated with Folic Acid deficiency] results in decreased expression of CRKL mRNA (PMID 20938992)
- [the compound deficiency co-treated with Choline deficiency co-treated with Folic Acid deficiency] results in increased methylation of CRLF1 gene (PMID 20938992)
- [the compound deficiency co-treated with Choline deficiency co-treated with Folic Acid deficiency] results in decreased methylation of CRY2 gene (PMID 20938992)
- [the compound deficiency co-treated with Choline deficiency co-treated with Folic Acid deficiency] results in decreased expression of CRYBB3 mRNA (PMID 20938992)
- [the compound deficiency co-treated with Choline deficiency co-treated with Folic Acid deficiency] results in increased expression of CRYM mRNA (PMID 20938992)
- [the compound deficiency co-treated with Choline deficiency co-treated with Folic Acid deficiency] results in increased methylation of CRYZL1 gene (PMID 20938992)
- [the compound deficiency co-treated with Choline deficiency co-treated with Folic Acid deficiency] results in increased expression of CSDC2 mRNA (PMID 20938992)
- [the compound deficiency co-treated with Choline deficiency co-treated with Folic Acid deficiency] results in decreased methylation of CSDE1 gene (PMID 20938992)
- [the compound deficiency co-treated with Choline deficiency co-treated with Folic Acid deficiency] results in decreased methylation of CSE1L gene (PMID 20938992)
- [the compound deficiency co-treated with Choline deficiency co-treated with Folic Acid deficiency] results in increased expression of CSF2RA mRNA (PMID 20938992)
- [the compound deficiency co-treated with Choline deficiency co-treated with Folic Acid deficiency] results in increased expression of CSF2RB2 mRNA (PMID 20938992)
- [the compound deficiency co-treated with Choline deficiency co-treated with Folic Acid deficiency] results in increased expression of CSN3 mRNA (PMID 20938992)
- [the compound deficiency co-treated with Choline deficiency co-treated with Folic Acid deficiency] results in decreased methylation of CSNK1A1 gene (PMID 20938992)
- [the compound deficiency co-treated with Choline deficiency co-treated with Folic Acid deficiency] results in decreased methylation of CSNK1D gene (PMID 20938992)
- [the compound deficiency co-treated with Choline deficiency co-treated with Folic Acid deficiency] results in decreased methylation of CSNK2B gene (PMID 20938992)
- [the compound deficiency co-treated with Choline deficiency co-treated with Folic Acid deficiency] results in increased methylation of CSRNP2 gene (PMID 20938992)
- [the compound deficiency co-treated with Choline deficiency co-treated with Folic Acid deficiency] results in increased expression of CSRP1 mRNA (PMID 20938992)
- [the compound deficiency co-treated with Choline deficiency co-treated with Folic Acid deficiency] results in increased expression of CST8 mRNA (PMID 20938992)
- [the compound deficiency co-treated with Choline deficiency co-treated with Folic Acid deficiency] results in increased expression of CSTAD mRNA (PMID 20938992)
- [the compound deficiency co-treated with Choline deficiency co-treated with Folic Acid deficiency] results in increased expression of CSTB mRNA (PMID 20938992)
- [the compound deficiency co-treated with Choline deficiency co-treated with Folic Acid deficiency] results in decreased methylation of CSTF3 gene (PMID 20938992)
- [the compound deficiency co-treated with Choline deficiency co-treated with Folic Acid deficiency] results in increased expression of CTBP2 mRNA (PMID 20938992)
- [the compound deficiency co-treated with Choline deficiency co-treated with Folic Acid deficiency] results in decreased methylation of CTBS gene (PMID 20938992)
- [Choline deficiency co-treated with Folic Acid deficiency co-treated with the compound deficiency] results in decreased expression of CTH mRNA (PMID 29127188)
- [the compound deficiency co-treated with Choline deficiency co-treated with Folic Acid deficiency] results in increased expression of CTNNA2 mRNA (PMID 20938992)
- [the compound deficiency co-treated with Choline deficiency co-treated with Folic Acid deficiency] results in increased expression of CTPS1 mRNA (PMID 20938992)
- [the compound deficiency co-treated with Choline deficiency co-treated with Folic Acid deficiency] results in increased expression of CTPS2 mRNA (PMID 20938992)
- [the compound deficiency co-treated with Choline deficiency co-treated with Folic Acid deficiency] results in decreased methylation of CTSC gene (PMID 20938992)
- [the compound deficiency co-treated with Choline deficiency co-treated with Folic Acid deficiency] results in increased expression of CTSD mRNA (PMID 20938992)
- [the compound deficiency co-treated with Choline deficiency co-treated with Folic Acid deficiency] results in increased expression of CTSK mRNA (PMID 20938992)
- [the compound deficiency co-treated with Choline deficiency co-treated with Folic Acid deficiency] results in increased expression of CTSS mRNA (PMID 20938992)
- [the compound deficiency co-treated with Choline deficiency co-treated with Folic Acid deficiency] results in increased expression of CTTNBP2 mRNA (PMID 20938992)
- [the compound deficiency co-treated with Choline deficiency co-treated with Folic Acid deficiency] results in increased methylation of CUL1 gene (PMID 20938992)
- [the compound deficiency co-treated with Choline deficiency co-treated with Folic Acid deficiency] results in decreased expression of CUL4A mRNA (PMID 20938992)
- [the compound deficiency co-treated with Choline deficiency co-treated with Folic Acid deficiency] results in decreased methylation of CUL4B gene (PMID 20938992)
- [the compound deficiency co-treated with Choline deficiency co-treated with Folic Acid deficiency] results in decreased methylation of CUX1 gene (PMID 20938992)
- [the compound deficiency co-treated with Choline deficiency co-treated with Folic Acid deficiency] results in increased expression of CX3CR1 mRNA (PMID 20938992)
- [the compound deficiency co-treated with Choline deficiency co-treated with Folic Acid deficiency] results in increased methylation of CXADR gene (PMID 20938992)
- alisol A 24-acetate inhibits the reaction [[the compound deficiency co-treated with Choline deficiency] results in increased expression of CXCL1 protein] (PMID 27773935)
- [the compound deficiency co-treated with Choline deficiency co-treated with Folic Acid deficiency] results in increased expression of CXCL1 mRNA (PMID 20938992)
- [the compound deficiency co-treated with Choline deficiency] results in increased expression of CXCL1 mRNA (PMID 20697377)
- [the compound deficiency co-treated with Choline deficiency] results in increased expression of CXCL1 protein (PMID 27773935)
- [the compound deficiency co-treated with Choline deficiency co-treated with Folic Acid deficiency] results in increased expression of CXCL14 mRNA (PMID 20938992)
- [the compound deficiency co-treated with Choline deficiency co-treated with Folic Acid deficiency] results in increased expression of CXCL16 mRNA (PMID 20938992)
- [the compound deficiency co-treated with Choline deficiency co-treated with RXRA gene mutant form] results in increased expression of CXCL2 mRNA (PMID 18952117)
- [the compound deficiency co-treated with Choline deficiency] results in increased expression of CXCL2 mRNA (PMID 20697377, 27984176)
- olaparib inhibits the reaction [[the compound deficiency co-treated with Choline deficiency] results in increased expression of CXCL2 mRNA] (PMID 27984176)
- [the compound deficiency co-treated with Choline deficiency co-treated with Folic Acid deficiency] results in increased expression of CXCL5 mRNA (PMID 20938992)
- [the compound deficiency co-treated with Choline deficiency co-treated with Folic Acid deficiency] results in increased expression of CXCR4 mRNA (PMID 20938992)
- [the compound deficiency co-treated with Choline deficiency co-treated with Folic Acid deficiency] results in increased expression of CYB5R1 mRNA (PMID 20938992)
- [the compound deficiency co-treated with Choline deficiency co-treated with Folic Acid deficiency] results in decreased expression of CYB5R3 mRNA (PMID 20938992)
- [the compound deficiency co-treated with Choline deficiency co-treated with Folic Acid deficiency] results in increased expression of CYBA mRNA (PMID 20938992)
- CYBB protein affects the reaction [[the compound deficiency co-treated with Choline deficiency] results in increased expression of GPT protein] (PMID 39500482)
- CYBB protein affects the reaction [[the compound deficiency co-treated with Choline deficiency] results in increased expression of NLRP3 mRNA] (PMID 39500482)
- CYBB protein affects the reaction [[the compound deficiency co-treated with Choline deficiency] results in increased expression of NLRP3 protein] (PMID 39500482)
- CYBB protein affects the reaction [[the compound deficiency co-treated with Choline deficiency] results in increased expression of TIMP1 mRNA] (PMID 39500482)
- CYBB protein affects the reaction [[the compound deficiency co-treated with Choline deficiency] results in increased expression of TIMP1 protein] (PMID 39500482)
- [the compound deficiency co-treated with Choline deficiency] results in increased expression of CYBB mRNA (PMID 39500482)
- [the compound deficiency co-treated with Choline deficiency] results in increased expression of CYBB protein (PMID 39500482)
- the compound inhibits the reaction [Acetaminophen results in increased expression of CYBB mRNA] (PMID 19739265)
- NLRP3 protein affects the reaction [[the compound deficiency co-treated with Choline deficiency] results in increased expression of CYBB mRNA] (PMID 39500482)
- NLRP3 protein affects the reaction [[the compound deficiency co-treated with Choline deficiency] results in increased expression of CYBB protein] (PMID 39500482)
- Ursolic Acid inhibits the reaction [[the compound deficiency co-treated with Choline deficiency] results in increased expression of CYBB mRNA] (PMID 39500482)
- Ursolic Acid inhibits the reaction [[the compound deficiency co-treated with Choline deficiency] results in increased expression of CYBB protein] (PMID 39500482)
- [the compound deficiency co-treated with Choline deficiency co-treated with Folic Acid deficiency] results in increased methylation of CYC1 gene (PMID 20938992)
- [the compound deficiency co-treated with Choline deficiency co-treated with Folic Acid deficiency] results in increased methylation of CYFIP1 gene (PMID 20938992)
- [the compound deficiency co-treated with Choline deficiency co-treated with Folic Acid deficiency] results in increased expression of CYFIP2 mRNA (PMID 20938992)
- [the compound deficiency co-treated with Choline deficiency co-treated with Folic Acid deficiency] results in decreased methylation of CYLD gene (PMID 20938992)
- [3,4,5,3',4'-pentachlorobiphenyl co-treated with the compound deficiency co-treated with Choline deficiency] results in increased expression of CYP1A2 mRNA (PMID 28973532)
- [Choline deficiency co-treated with Folic Acid deficiency co-treated with the compound deficiency] results in decreased expression of CYP1A2 mRNA (PMID 29127188)
- [LEP gene mutant form results in increased susceptibility to [the compound co-treated with Choline]] which results in decreased expression of CYP1A2 mRNA (PMID 27712037)
- [LEP gene mutant form results in increased susceptibility to [the compound co-treated with Choline]] which results in decreased expression of CYP1A2 protein (PMID 27712037)
- [the compound deficiency co-treated with Choline deficiency co-treated with 3,4,5,3',4'-pentachlorobiphenyl] results in increased expression of CYP1A2 mRNA (PMID 28163111)
- [the compound deficiency co-treated with Choline deficiency co-treated with Folic Acid deficiency] results in increased expression of CYP1B1 mRNA (PMID 20938992)
- [the compound deficiency co-treated with Choline deficiency co-treated with Folic Acid deficiency] results in increased methylation of CYP1B1 gene (PMID 20938992)
- [the compound co-treated with Choline co-treated with Folic Acid co-treated with Betaine co-treated with Vitamin B 12 co-treated with Zinc co-treated with Phenobarbital] results in increased expression of CYP26A1 mRNA (PMID 33549593)
- [the compound deficiency co-treated with Choline deficiency co-treated with Folic Acid deficiency] results in increased methylation of CYP26B1 gene (PMID 20938992)
- [the compound deficiency co-treated with Choline deficiency co-treated with Folic Acid deficiency] results in decreased expression of CYP27A1 mRNA (PMID 22872676)
- [the compound co-treated with Choline co-treated with Folic Acid co-treated with Betaine co-treated with Vitamin B 12 co-treated with Zinc co-treated with Phenobarbital] results in increased expression of CYP2B10 mRNA (PMID 33549593)
- [the compound deficiency co-treated with Choline deficiency co-treated with aroclor 1260] results in increased expression of CYP2B10 mRNA (PMID 28163111)
- [the compound deficiency co-treated with Choline deficiency co-treated with Folic Acid deficiency] results in decreased expression of CYP2B10 mRNA (PMID 22872676)
- [Choline deficiency co-treated with Folic Acid deficiency co-treated with the compound deficiency] results in increased expression of CYP2B13 mRNA (PMID 29127188)
- [the compound deficiency co-treated with Choline deficiency co-treated with Folic Acid deficiency] results in increased expression of CYP2B13 mRNA (PMID 20938992)
- [Choline deficiency co-treated with Folic Acid deficiency co-treated with the compound deficiency] results in increased expression of CYP2B9 mRNA (PMID 29127188)
- [the compound deficiency co-treated with Choline deficiency co-treated with Folic Acid deficiency] results in increased expression of CYP2B9 mRNA (PMID 20938992)
- [LEP gene mutant form results in increased susceptibility to [the compound co-treated with Choline]] which results in decreased expression of CYP2C29 mRNA (PMID 27712037)
- [LEP gene mutant form results in increased susceptibility to [the compound co-treated with Choline]] which results in decreased expression of CYP2C29 protein (PMID 27712037)
- [the compound deficiency co-treated with Choline deficiency co-treated with Folic Acid deficiency] results in decreased expression of CYP2C29 mRNA (PMID 22872676)
- [the compound deficiency co-treated with Choline deficiency co-treated with Folic Acid deficiency] results in decreased expression of CYP2C38 mRNA (PMID 20938992)
- [Choline deficiency co-treated with Folic Acid deficiency co-treated with the compound deficiency] results in decreased expression of CYP2C39 mRNA (PMID 29127188)
- [the compound deficiency co-treated with Choline deficiency co-treated with Folic Acid deficiency] results in decreased expression of CYP2C39 mRNA (PMID 20938992)
- [the compound co-treated with Choline co-treated with Folic Acid co-treated with Betaine co-treated with Vitamin B 12 co-treated with Zinc co-treated with Phenobarbital] results in increased expression of CYP2C55 mRNA (PMID 33549593)
- [the compound deficiency co-treated with Choline deficiency co-treated with Folic Acid deficiency] results in increased expression of CYP2C65 mRNA (PMID 20938992)
- [the compound deficiency co-treated with Choline deficiency co-treated with Folic Acid deficiency] results in increased expression of CYP2C66 mRNA (PMID 20938992)
- [LEP gene mutant form results in increased susceptibility to [the compound co-treated with Choline]] which results in decreased expression of CYP2D22 protein (PMID 27712037)
- [the compound co-treated with Choline co-treated with Folic Acid co-treated with Betaine co-treated with Vitamin B 12 co-treated with Zinc co-treated with Phenobarbital] results in increased expression of CYP2D9 mRNA (PMID 33549593)
- [the compound co-treated with Choline co-treated with Folic Acid co-treated with Betaine co-treated with Vitamin B 12 co-treated with Zinc] results in increased expression of CYP2D9 mRNA (PMID 33549593)
- [Betaine co-treated with Choline co-treated with Folic Acid co-treated with the compound co-treated with Vitamin B 12 co-treated with Zinc Sulfate] inhibits the reaction [Ethanol results in increased expression of CYP2E1 protein] (PMID 20118189)
- [the compound deficiency co-treated with Choline deficiency co-treated with Folic Acid deficiency] results in decreased expression of CYP2E1 mRNA (PMID 22872676)
- [the compound deficiency co-treated with Choline deficiency] results in increased activity of CYP2E1 protein (PMID 18952117)
- RXRA gene mutant form inhibits the reaction [[the compound deficiency co-treated with Choline deficiency] results in increased activity of CYP2E1 protein] (PMID 18952117)
- [the compound deficiency co-treated with Choline deficiency co-treated with Folic Acid deficiency] results in increased expression of CYP39A1 mRNA (PMID 20938992)
- aroclor 1260 promotes the reaction [[the compound deficiency co-treated with Choline deficiency] results in increased expression of CYP3A11 mRNA] (PMID 28163111)
- [the compound deficiency co-treated with Choline deficiency] results in increased expression of CYP3A11 mRNA (PMID 28163111)
- [Betaine co-treated with Choline co-treated with Folic Acid co-treated with the compound co-treated with Vitamin B 12 co-treated with Zinc Sulfate co-treated with Ethanol] results in increased expression of CYP4A10 protein (PMID 20118189)
- [the compound deficiency co-treated with Choline deficiency co-treated with Folic Acid deficiency] results in decreased expression of CYP4A12A mRNA (PMID 20938992)
- [Choline deficiency co-treated with the compound deficiency] results in increased expression of CYP4A14 mRNA (PMID 20350562)
- [the compound deficiency co-treated with Choline deficiency co-treated with Fenofibrate] results in increased expression of CYP4A14 mRNA (PMID 19593819)
- [the compound deficiency co-treated with Choline deficiency co-treated with Folic Acid deficiency] results in increased expression of CYP4A14 mRNA (PMID 22872676)
- [the compound deficiency co-treated with Choline deficiency co-treated with pirinixic acid] results in increased expression of CYP4A14 mRNA (PMID 19593819)
- [the compound deficiency co-treated with Choline deficiency] results in increased expression of CYP4A14 mRNA (PMID 18488193, 18952117)
- NR0B2 protein promotes the reaction [[the compound deficiency co-treated with Choline deficiency co-treated with Fenofibrate] results in increased expression of CYP4A14 mRNA] (PMID 19593819)
- NR0B2 protein promotes the reaction [[the compound deficiency co-treated with Choline deficiency co-treated with pirinixic acid] results in increased expression of CYP4A14 mRNA] (PMID 19593819)
- [Choline deficiency co-treated with Folic Acid deficiency co-treated with the compound deficiency] results in decreased expression of CYP4F14 mRNA (PMID 29127188)
- [the compound deficiency co-treated with Choline deficiency co-treated with Folic Acid deficiency] results in increased expression of CYP4F16 mRNA (PMID 20938992)
- [Choline deficiency co-treated with Folic Acid deficiency co-treated with the compound deficiency] results in decreased expression of CYP7B1 mRNA (PMID 29127188)
- [the compound deficiency co-treated with Choline deficiency co-treated with Folic Acid deficiency] results in decreased expression of CYP7B1 mRNA (PMID 22872676)
- [the compound deficiency co-treated with Choline deficiency] results in decreased expression of CYP8B1 mRNA (PMID 18952117)
- RXRA affects the reaction [[the compound deficiency co-treated with Choline deficiency] results in decreased expression of CYP8B1 mRNA] (PMID 18952117)
- [the compound deficiency co-treated with Choline deficiency co-treated with Folic Acid deficiency] results in increased expression of CYRIA mRNA (PMID 20938992)
- [the compound deficiency co-treated with Choline deficiency co-treated with Folic Acid deficiency] results in increased expression of CYSLTR1 mRNA (PMID 20938992)
- [the compound deficiency co-treated with Choline deficiency co-treated with Folic Acid deficiency] results in increased expression of CYTH4 mRNA (PMID 20938992)
- [the compound deficiency co-treated with Choline deficiency co-treated with Folic Acid deficiency] results in increased expression of CYTIP mRNA (PMID 20938992)
- [the compound deficiency co-treated with Choline deficiency co-treated with Folic Acid deficiency] results in increased methylation of DACT1 gene (PMID 20938992)
- [the compound deficiency co-treated with Choline deficiency co-treated with Folic Acid deficiency] results in increased methylation of DACT2 gene (PMID 20938992)
- [the compound deficiency co-treated with Choline deficiency co-treated with Folic Acid deficiency] results in increased expression of DAP3 mRNA (PMID 20938992)
- [the compound deficiency co-treated with Choline deficiency co-treated with Folic Acid deficiency] results in decreased methylation of DAPK3 gene (PMID 20938992)
- [the compound deficiency co-treated with Choline deficiency co-treated with Folic Acid deficiency] results in increased expression of DAPP1 mRNA (PMID 20938992)
- [the compound deficiency co-treated with Choline deficiency co-treated with Folic Acid deficiency] results in decreased methylation of DAZAP2 gene (PMID 20938992)
- [the compound deficiency co-treated with Choline deficiency co-treated with Folic Acid deficiency] results in increased expression of DBNDD2 mRNA (PMID 20938992)
- [the compound deficiency co-treated with Choline deficiency co-treated with Folic Acid deficiency] results in decreased methylation of DBX1 gene (PMID 20938992)

Compound: Methionine (MeSH D008715)
